m_156_03182016 (BioModels MODEL2204300002): Transport reactions (part 1 of 3)
Organism: an unnamed organism
364 reactions and 141 genes.

1. 1,2 diacylglycerol transport via flipping (periplasm to cytoplasm, n-C12:0)
   1,2-Diacyl-sn-glycerol (didodecanoyl, n-C12:0) [periplasm] -> 1,2-Diacyl-sn-glycerol (didodecanoyl, n-C12:0) [cytosol]

2. 1,2 diacylglycerol transport via flipping (periplasm to cytoplasm, n-C14:1)
   1,2-Diacyl-sn-glycerol (ditetradec-7-enoyl, n-C14:1) [periplasm] -> 1,2-Diacyl-sn-glycerol (ditetradec-7-enoyl, n-C14:1) [cytosol]

3. 1,2 diacylglycerol transport via flipping (periplasm to cytoplasm, n-C16:0)
   1,2-Diacyl-sn-glycerol (dihexadecanoyl, n-C16:0) [periplasm] -> 1,2-Diacyl-sn-glycerol (dihexadecanoyl, n-C16:0) [cytosol]

4. 1,2 diacylglycerol transport via flipping (periplasm to cytoplasm, n-C16:1)
   1,2-Diacyl-sn-glycerol (dihexadec-9-enoyl, n-C16:1) [periplasm] -> 1,2-Diacyl-sn-glycerol (dihexadec-9-enoyl, n-C16:1) [cytosol]

5. 1,2 diacylglycerol transport via flipping (periplasm to cytoplasm, n-C18:0)
   1,2-Diacyl-sn-glycerol (dioctadecanoyl, n-C18:0) [periplasm] -> 1,2-Diacyl-sn-glycerol (dioctadecanoyl, n-C18:0) [cytosol]

6. 1,2 diacylglycerol transport via flipping (periplasm to cytoplasm, n-C18:1)
   1,2-Diacyl-sn-glycerol (dioctadec-11-enoyl, n-C18:1) [periplasm] -> 1,2-Diacyl-sn-glycerol (dioctadec-11-enoyl, n-C18:1) [cytosol]

7. 2-Acyl-sn-glycero-3-phosphoethanolamine (n-C12:0) transporter via facilitated diffusion (periplasm)
   2-Acyl-sn-glycero-3-phosphoethanolamine (n-C12:0) [periplasm] -> 2-Acyl-sn-glycero-3-phosphoethanolamine (n-C12:0) [cytosol]

8. 2-Acyl-sn-glycero-3-phosphoethanolamine (n-C14:0) transporter via facilitated diffusion (periplasm)
   2-Acyl-sn-glycero-3-phosphoethanolamine (n-C14:0) [periplasm] -> 2-Acyl-sn-glycero-3-phosphoethanolamine (n-C14:0) [cytosol]

9. 2-Acyl-sn-glycero-3-phosphoethanolamine (n-C14:1) transporter via facilitated diffusion (periplasm)
   2-Acyl-sn-glycero-3-phosphoethanolamine (n-C14:1) [periplasm] -> 2-Acyl-sn-glycero-3-phosphoethanolamine (n-C14:1) [cytosol]

10. 2-Acyl-sn-glycero-3-phosphoethanolamine (n-C16:0) transporter via facilitated diffusion (periplasm)
   2-Acyl-sn-glycero-3-phosphoethanolamine (n-C16:0) [periplasm] -> 2-Acyl-sn-glycero-3-phosphoethanolamine (n-C16:0) [cytosol]

11. 2-Acyl-sn-glycero-3-phosphoethanolamine (n-C18:0) transporter via facilitated diffusion (periplasm)
   2-Acyl-sn-glycero-3-phosphoethanolamine (n-C18:0) [periplasm] -> 2-Acyl-sn-glycero-3-phosphoethanolamine (n-C18:0) [cytosol]

12. 2-Acyl-sn-glycero-3-phosphoglycerol (n-C14:1) transporter via facilitated diffusion (periplasm)
   2-Acyl-sn-glycero-3-phosphoglycerol (n-C14:1) [periplasm] -> 2-Acyl-sn-glycero-3-phosphoglycerol (n-C14:1) [cytosol]

13. 2 Phosphoglycolate transport inout via proton symport
   H+ [extracellular space] + 2-Phosphoglycolate [extracellular space] <-> 2-Phosphoglycolate [cytosol] + H+ [cytosol]

14. HPA permease
   H+ [periplasm] + 3 Hydroxyphenylacetic acid [periplasm] -> H+ [cytosol] + 3 Hydroxyphenylacetic acid [cytosol]
   Genes: PROKKA_00242

15. 3OXOADPt LPAREN pp RPAREN
   H+ [periplasm] + 3-Oxoadipate [periplasm] <-> H+ [cytosol] + 3-Oxoadipate [cytosol]

16. Tripeptide (LalaDgluMdap) transport via ABC system (periplasm)
   ATP [cytosol] + H2O [cytosol] + L-alanine-D-glutamate-meso-2,6-diaminoheptanedioate [periplasm] -> L-alanine-D-glutamate-meso-2,6-diaminoheptanedioate [cytosol] + ADP [cytosol] + H+ [cytosol] + Phosphate [cytosol]
   Genes: PROKKA_00398 and PROKKA_00399

17. Acetaldehyde reversible transport
   Acetaldehyde [extracellular space] <-> Acetaldehyde [cytosol]
   Genes: none (spontaneous)

18. N-Acetyl-D-glucosamine transport via PEP:Pyr PTS
   Phosphoenolpyruvate [cytosol] + N-Acetyl-D-glucosamine [extracellular space] -> N-Acetyl-D-glucosamine 6-phosphate [cytosol] + Pyruvate [cytosol]
   Genes: PROKKA_01805 or PROKKA_01806

19. N-Acetyl-D-glucosamine transport via PEP:Pyr PTS  (periplasm)
   Phosphoenolpyruvate [cytosol] + N-Acetyl-D-glucosamine [periplasm] -> N-Acetyl-D-glucosamine 6-phosphate [cytosol] + Pyruvate [cytosol]
   Genes: PROKKA_01805

20. N-acetyl-D-mannosamine transport via PTS
   Phosphoenolpyruvate [cytosol] + N-Acetyl-D-mannosamine [extracellular space] -> N-Acetyl-D-mannosamine 6-phosphate [cytosol] + Pyruvate [cytosol]
   Genes: PROKKA_00665 and PROKKA_00666 and PROKKA_00667 and PROKKA_01805

21. N-acetyl-D-mannosamine transport via PTS  (periplasm)
   Phosphoenolpyruvate [cytosol] + N-Acetyl-D-mannosamine [periplasm] -> N-Acetyl-D-mannosamine 6-phosphate [cytosol] + Pyruvate [cytosol]
   Genes: (PROKKA_00666 and PROKKA_00667 and PROKKA_01805) or (PROKKA_00665 and PROKKA_00666 and PROKKA_00667 and PROKKA_01805)

22. Adenine transport via proton symport (reversible) (periplasm)
   Adenine [periplasm] + H+ [periplasm] <-> Adenine [cytosol] + H+ [cytosol]
   Genes: PROKKA_00423

23. L-alanine transport via ABC system
   ATP [cytosol] + H2O [cytosol] + L-Alanine [extracellular space] -> ADP [cytosol] + L-Alanine [cytosol] + H+ [cytosol] + Phosphate [cytosol]
   Genes: PROKKA_01382

24. L alanine reversible transport via proton symport
   L-Alanine [extracellular space] + H+ [extracellular space] <-> L-Alanine [cytosol] + H+ [cytosol]
   Genes: PROKKA_00257 or PROKKA_02128

25. L-alanine transport via ABC system (periplasm)
   ATP [cytosol] + H2O [cytosol] + L-Alanine [periplasm] -> ADP [cytosol] + L-Alanine [cytosol] + H+ [cytosol] + Phosphate [cytosol]
   Genes: PROKKA_01382

26. D-alanyl-D-alanine (DalaDala) transport via ABC system (periplasm)
   ATP [cytosol] + H2O [cytosol] + D-Alanyl-D-alanine [periplasm] -> ADP [cytosol] + D-Alanyl-D-alanine [cytosol] + H+ [cytosol] + Phosphate [cytosol]
   Genes: PROKKA_00395 or PROKKA_00400 or PROKKA_01523

27. L-alanine transport in via proton symport (periplasm)
   L-Alanine [periplasm] + H+ [periplasm] -> L-Alanine [cytosol] + H+ [cytosol]
   Genes: PROKKA_00257

28. L-arabinose transport via proton symport
   L-Arabinose [extracellular space] + H+ [extracellular space] <-> L-Arabinose [cytosol] + H+ [cytosol]
   Genes: PROKKA_00270

29. L-arabinose transport via proton symport (periplasm)
   L-Arabinose [periplasm] + H+ [periplasm] <-> L-Arabinose [cytosol] + H+ [cytosol]
   Genes: PROKKA_00270

30. L-arginine transport via ABC system, EC 3.6.3.21
   ATP [cytosol] + H2O [cytosol] + L-Arginine [extracellular space] -> ADP [cytosol] + L-Arginine [cytosol] + H+ [cytosol] + Phosphate [cytosol]
   Genes: PROKKA_01586 or (PROKKA_02058 and PROKKA_02060)

31. L-arginine transport via ABC system (periplasm), EC 3.6.3.21
   ATP [cytosol] + H2O [cytosol] + L-Arginine [periplasm] -> ADP [cytosol] + L-Arginine [cytosol] + H+ [cytosol] + Phosphate [cytosol]
   Genes: PROKKA_00879 or PROKKA_01586 or PROKKA_02060

32. L arganine reversible transport via proton symport
   L-Arginine [extracellular space] + H+ [extracellular space] -> L-Arginine [cytosol] + H+ [cytosol]
   Genes: PROKKA_01734

33. L asparagine reversible transport via proton symport
   L-Asparagine [extracellular space] + H+ [extracellular space] <-> L-Asparagine [cytosol] + H+ [cytosol]
   Genes: PROKKA_00583

34. L-asparagine reversible transport via proton symport (periplasm)
   L-Asparagine [periplasm] + H+ [periplasm] <-> L-Asparagine [cytosol] + H+ [cytosol]
   Genes: PROKKA_00583

35. L-aspartate transport via ABC system, EC 3.6.3.21
   ATP [cytosol] + H2O [cytosol] + L-Aspartate [extracellular space] -> ADP [cytosol] + L-Aspartate [cytosol] + H+ [cytosol] + Phosphate [cytosol]
   Genes: PROKKA_00876 and PROKKA_00879

36. L aspartate reversible transport via proton symport
   L-Aspartate [extracellular space] + H+ [extracellular space] <-> L-Aspartate [cytosol] + H+ [cytosol]
   Genes: PROKKA_00132

37. L-aspartate transport via ABC system (periplasm), EC 3.6.3.21
   ATP [cytosol] + H2O [cytosol] + L-Aspartate [periplasm] -> ADP [cytosol] + L-Aspartate [cytosol] + H+ [cytosol] + Phosphate [cytosol]
   Genes: PROKKA_00876 or PROKKA_00879 or PROKKA_02060 or (PROKKA_00876 and PROKKA_00879)

38. L-aspartate transport in via proton symport (periplasm)
   L-Aspartate [periplasm] + H+ [periplasm] -> L-Aspartate [cytosol] + H+ [cytosol]
   Genes: PROKKA_00132

39. ATP synthase (four protons for one ATP) (periplasm), EC 3.6.3.14
   ADP [cytosol] + Phosphate [cytosol] + 4 H+ [periplasm] -> ATP [cytosol] + 3 H+ [cytosol] + H2O [cytosol]
   Genes: PROKKA_01567

40. Beta-alanine transport in via proton symport (periplasm)
   Beta-Alanine [periplasm] + H+ [periplasm] -> Beta-Alanine [cytosol] + H+ [cytosol]
   Genes: PROKKA_00257

41. Butanesulfonate transport via ABC system
   ATP [cytosol] + H2O [cytosol] + Butanesulfonate [extracellular space] -> ADP [cytosol] + H+ [cytosol] + Phosphate [cytosol] + Butanesulfonate [cytosol]
   Genes: PROKKA_00438 and PROKKA_00439 and PROKKA_00440

42. Butyrate transport via proton symport, reversible
   Butyrate (n-C4:0) [extracellular space] + H+ [extracellular space] <-> Butyrate (n-C4:0) [cytosol] + H+ [cytosol]

43. Calcium transport via ABC system, EC 3.6.3, 3.6.3.8
   ATP [cytosol] + H2O [cytosol] + Calcium [extracellular space] -> ADP [cytosol] + Calcium [cytosol] + H+ [cytosol] + Phosphate [cytosol]
   Genes: PROKKA_00393

44. Calcium transport via ABC system (periplasm), EC 3.6.3, 3.6.3.8
   ATP [cytosol] + H2O [cytosol] + Calcium [periplasm] -> ADP [cytosol] + Calcium [cytosol] + H+ [cytosol] + Phosphate [cytosol]
   Genes: PROKKA_00393

45. L-Cysteinylglycine (Cys-Gly) transport via ABC system (periplasm)
   ATP [cytosol] + H2O [cytosol] + Cys-Gly [periplasm] -> ADP [cytosol] + Cys-Gly [cytosol] + H+ [cytosol] + Phosphate [cytosol]
   Genes: PROKKA_00400 or PROKKA_01523

46. Choline transport via ABC system
   ATP [cytosol] + H2O [cytosol] + Choline [extracellular space] -> ADP [cytosol] + Choline [cytosol] + H+ [cytosol] + Phosphate [cytosol]
   Genes: PROKKA_01586 or (PROKKA_00412 and PROKKA_00413 and PROKKA_00414 and PROKKA_00415)

47. Choline transport via proton symport
   Choline [extracellular space] + H+ [extracellular space] <-> Choline [cytosol] + H+ [cytosol]

48. Choline transport via ABC system (periplasm)
   ATP [cytosol] + H2O [cytosol] + Choline [periplasm] -> ADP [cytosol] + Choline [cytosol] + H+ [cytosol] + Phosphate [cytosol]
   Genes: PROKKA_01213

49. Chloride transport out via proton antiport (2:1) (periplasm)
   H+ [cytosol] + 2 Chloride [periplasm] -> 2 Chloride [cytosol] + H+ [periplasm]
   Genes: PROKKA_00288

50. CO2 transporter via diffusion
   CO2 [extracellular space] <-> CO2 [cytosol]
   Genes: none (spontaneous)

51. Copper transport via ABC system (periplasm), EC 3.6.3.4
   ATP [cytosol] + H2O [cytosol] + Cu2+ [periplasm] -> ADP [cytosol] + Cu2+ [cytosol] + H+ [cytosol] + Phosphate [cytosol]
   Genes: PROKKA_00996 and PROKKA_01458

52. Copper export via ATPase, EC 3.6.3, 3.6.3.4
   ATP [cytosol] + Cu2+ [cytosol] + H2O [cytosol] -> ADP [cytosol] + H+ [cytosol] + Phosphate [cytosol] + Cu2+ [extracellular space]
   Genes: PROKKA_00551

53. Copper transport via ABC system, EC 3.6.3.4
   ATP [cytosol] + H2O [cytosol] + Cu2+ [extracellular space] -> ADP [cytosol] + Cu2+ [cytosol] + H+ [cytosol] + Phosphate [cytosol]
   Genes: PROKKA_00551

54. CYO1a
   2 H+ [cytosol] + 2 Ferricytochrome c [cytosol] + Ubiquinol [cytosol] -> 2 H+ [extracellular space] + 2 Ferrocytochrome c C42H53FeN8O6S2 [cytosol] + Ubiquinone [cytosol]
   Genes: PROKKA_01255 and PROKKA_01256 and PROKKA_01257

55. Menaquinol oxidase  71 protons
   2 H+ [cytosol] + 0.5 O2 [cytosol] + Menaquinol 7 [cytosol] -> H2O [cytosol] + 2 H+ [extracellular space] + Menaquinone 7 [cytosol]
   Genes: PROKKA_01026

56. Cytochrome oxidase bd (ubiquinol-8: 2 protons)
   2 H+ [cytosol] + 0.5 O2 [cytosol] + Ubiquinol-8 [cytosol] -> H2O [cytosol] + Ubiquinone-8 [cytosol] + 2 H+ [extracellular space]
   Genes: PROKKA_01026 and PROKKA_01027 and PROKKA_01028

57. CYTBD2
   2 H+ [cytosol] + Menaquinol 8 [cytosol] + 0.5 O2 [cytosol] -> H2O [cytosol] + Menaquinone 8 [cytosol] + 2 H+ [extracellular space]
   Genes: PROKKA_01026 and PROKKA_01027 and PROKKA_01028

58. Cytochrome oxidase bd (menaquinol-8: 2 protons) (periplasm)
   2 H+ [cytosol] + Menaquinol 8 [cytosol] + 0.5 O2 [cytosol] -> H2O [cytosol] + Menaquinone 8 [cytosol] + 2 H+ [periplasm]
   Genes: PROKKA_01028

59. D-alanine transport in via proton symport (periplasm)
   D-Alanine [periplasm] + H+ [periplasm] -> D-Alanine [cytosol] + H+ [cytosol]
   Genes: PROKKA_00257

60. D-alanine transport via proton symport
   D-Alanine [extracellular space] + H+ [extracellular space] <-> D-Alanine [cytosol] + H+ [cytosol]
   Genes: PROKKA_00257 or PROKKA_02128

61. Dextrin transport in via proton symport
   H+ [extracellular space] + Dextrin [extracellular space] -> H+ [cytosol] + Dextrin [cytosol]

62. Dipeptide transport via ABC system  cgly
   ATP [cytosol] + H2O [cytosol] + Cys-Gly [extracellular space] -> ADP [cytosol] + Cys-Gly [cytosol] + H+ [cytosol] + Phosphate [cytosol]
   Genes: PROKKA_00398 and PROKKA_00399

63. D lactate transport via proton symport
   H+ [extracellular space] + D-Lactate [extracellular space] <-> H+ [cytosol] + D-Lactate [cytosol]
   Genes: PROKKA_00372

64. D-lactate transport via proton symport (periplasm)
   H+ [periplasm] + D-Lactate [periplasm] <-> H+ [cytosol] + D-Lactate [cytosol]
   Genes: PROKKA_00372

65. D-serine transport via proton symport
   H+ [extracellular space] + D-Serine [extracellular space] <-> H+ [cytosol] + D-Serine [cytosol]
   Genes: PROKKA_00257

66. D-serine transport in via proton symport (periplasm)
   H+ [periplasm] + D-Serine [periplasm] -> H+ [cytosol] + D-Serine [cytosol]
   Genes: PROKKA_00257

67. Ethanesulfonate transport via ABC system
   ATP [cytosol] + H2O [cytosol] + Ethanesulfonate [extracellular space] -> ADP [cytosol] + H+ [cytosol] + Phosphate [cytosol] + Ethanesulfonate [cytosol]
   Genes: PROKKA_00438 and PROKKA_00439 and PROKKA_00440

68. Fatty-acid-CoA ligase (decanoate transport via vectoral Co-A coupling)
   ATP [cytosol] + CoA [cytosol] + Decanoate (n-C10:0) [periplasm] + H+ [periplasm] -> AMP [cytosol] + Decanoyl-CoA (n-C10:0CoA) [cytosol] + H+ [cytosol] + Diphosphate [cytosol]
   Genes: PROKKA_01825

69. Fatty-acid-CoA ligase (dodecanoate transport via vectoral Co-A coupling)
   ATP [cytosol] + CoA [cytosol] + Dodecanoate (n-C12:0) [periplasm] + H+ [periplasm] -> AMP [cytosol] + Dodecanoyl-CoA (n-C12:0CoA) [cytosol] + H+ [cytosol] + Diphosphate [cytosol]
   Genes: PROKKA_01825

70. Fatty-acid-CoA ligase (tetradecanoate transport via vectoral Co-A coupling)
   ATP [cytosol] + CoA [cytosol] + H+ [periplasm] + Tetradecanoate (n-C14:0) [periplasm] -> AMP [cytosol] + H+ [cytosol] + Diphosphate [cytosol] + Tetradecanoyl-CoA (n-C14:0CoA) [cytosol]
   Genes: PROKKA_01825

71. Fatty-acid-CoA ligase (tetradecenoate transport via vectoral Co-A coupling)
   ATP [cytosol] + CoA [cytosol] + H+ [periplasm] + Tetradecenoate (n-C14:1) [periplasm] -> AMP [cytosol] + H+ [cytosol] + Diphosphate [cytosol] + Tetradecenoyl-CoA (n-C14:1CoA) [cytosol]
   Genes: PROKKA_01825

72. Fatty-acid-CoA ligase (hexadecanoate transport via vectoral Co-A coupling)
   ATP [cytosol] + CoA [cytosol] + H+ [periplasm] + Hexadecanoate (n-C16:0) [periplasm] -> AMP [cytosol] + H+ [cytosol] + Palmitoyl-CoA (n-C16:0CoA) [cytosol] + Diphosphate [cytosol]
   Genes: PROKKA_01825

73. Fatty-acid-CoA ligase (hexadecenoate transport via vectoral Co-A coupling)
   ATP [cytosol] + CoA [cytosol] + H+ [periplasm] + Hexadecenoate (n-C16:1) [periplasm] -> AMP [cytosol] + H+ [cytosol] + Hexadecenoyl-CoA (n-C16:1CoA) [cytosol] + Diphosphate [cytosol]
   Genes: PROKKA_01825

74. Fatty-acid-CoA ligase (octadecanoate transport via vectoral Co-A coupling)
   ATP [cytosol] + CoA [cytosol] + H+ [periplasm] + Octadecanoate (n-C18:0) [periplasm] -> AMP [cytosol] + H+ [cytosol] + Diphosphate [cytosol] + Stearoyl-CoA (n-C18:0CoA) [cytosol]
   Genes: PROKKA_01825

75. Fatty-acid-CoA ligase (octadecenoate transport via vectoral Co-A coupling)
   ATP [cytosol] + CoA [cytosol] + H+ [periplasm] + Octadecenoate (n-C18:1) [periplasm] -> AMP [cytosol] + H+ [cytosol] + Octadecenoyl-CoA (n-C18:1CoA) [cytosol] + Diphosphate [cytosol]
   Genes: PROKKA_01825

76. Fatty-acid-CoA ligase (hexanoate transport via vectoral Co-A coupling)
   ATP [cytosol] + CoA [cytosol] + H+ [periplasm] + Hexanoate (n-C6:0) [periplasm] -> AMP [cytosol] + H+ [cytosol] + Hexanoyl-CoA (n-C6:0CoA) [cytosol] + Diphosphate [cytosol]
   Genes: PROKKA_01825

77. Fatty-acid-CoA ligase (octanoate transport via vectoral Co-A coupling)
   ATP [cytosol] + CoA [cytosol] + H+ [periplasm] + Octanoate (n-C8:0) [periplasm] -> AMP [cytosol] + H+ [cytosol] + Octanoyl-CoA (n-C8:0CoA) [cytosol] + Diphosphate [cytosol]
   Genes: PROKKA_01825

78. Iron (II) transport via ABC system
   ATP [cytosol] + H2O [cytosol] + Fe2+ [extracellular space] -> ADP [cytosol] + Fe2+ [cytosol] + H+ [cytosol] + Phosphate [cytosol]
   Genes: PROKKA_01410 or (PROKKA_01176 and PROKKA_01425)

79. Iron(II) transport out via antiport (periplasm)
   Fe2+ [cytosol] + H+ [periplasm] + Potassium [periplasm] -> H+ [cytosol] + Potassium [cytosol] + Fe2+ [periplasm]
   Genes: PROKKA_00015

80. Iron (II) transport via ABC system (periplasm)
   ATP [cytosol] + H2O [cytosol] + Fe2+ [periplasm] -> ADP [cytosol] + Fe2+ [cytosol] + H+ [cytosol] + Phosphate [cytosol]
   Genes: PROKKA_00113

81. Iron (II) transport via ABC system (GTP) (periplasm)
   GTP [cytosol] + H2O [cytosol] + Fe2+ [periplasm] -> Fe2+ [cytosol] + GDP [cytosol] + H+ [cytosol] + Phosphate [cytosol]
   Genes: PROKKA_01410

82. Ammonium transport out via K+ antiport (periplasm)
   Potassium [cytosol] + Ammonium [periplasm] -> Ammonium [cytosol] + Potassium [periplasm]

83. Cadmium (Cd+2) transport out via proton antiport (periplasm)
   Cadmium [cytosol] + H+ [periplasm] + Potassium [periplasm] -> H+ [cytosol] + Potassium [cytosol] + Cadmium [periplasm]
   Genes: PROKKA_00015

84. Cadmium (+2) transport in via permease (no H+)
   Cadmium [periplasm] -> Cadmium [cytosol]

85. Cadmium (Cd+2) transport out via proton antiport (periplasm)
   Cadmium [cytosol] + H+ [periplasm] -> H+ [cytosol] + Cadmium [periplasm]
   Genes: PROKKA_02037

86. Cadminum transport out via antiport
   Cadmium [cytosol] + H+ [extracellular space] + Potassium [extracellular space] -> H+ [cytosol] + Potassium [cytosol] + Cadmium [extracellular space]
   Genes: PROKKA_02037

87. Cobalt transport out via proton antiporter (periplasm)
   Co2+ [cytosol] + H+ [periplasm] + Potassium [periplasm] -> H+ [cytosol] + Potassium [cytosol] + Co2+ [periplasm]
   Genes: PROKKA_00015

88. Cobalt II transport via ABC system periplasm I
   ATP [cytosol] + H2O [cytosol] + Co2+ [periplasm] -> ADP [cytosol] + Co2+ [cytosol] + H+ [cytosol] + Phosphate [cytosol]
   Genes: PROKKA_01427

89. Cobalt (Co+2) transport out via proton antiport (periplasm)
   Co2+ [cytosol] + H+ [periplasm] -> H+ [cytosol] + Co2+ [periplasm]
   Genes: PROKKA_02037

90. Cobalt (Co+2) transport via diffusion (extracellular to cytoplasm)
   Co2+ [cytosol] <-> Co2+ [extracellular space]
   Genes: PROKKA_01857

91. Cobalt transport via ABC system
   ATP [cytosol] + H2O [cytosol] + Co2+ [extracellular space] -> ADP [cytosol] + Co2+ [cytosol] + H+ [cytosol] + Phosphate [cytosol]
   Genes: PROKKA_01225 or PROKKA_01427 or (PROKKA_02206 and PROKKA_02207)

92. Potassium transport in via proton symport (periplasm)
   H+ [periplasm] + Potassium [periplasm] -> H+ [cytosol] + Potassium [cytosol]
   Genes: PROKKA_00285 or PROKKA_01049

93. Nickel transport out via antiport (periplasm)
   Nickel [cytosol] + H+ [periplasm] + Potassium [periplasm] -> H+ [cytosol] + Potassium [cytosol] + Nickel [periplasm]
   Genes: PROKKA_00015

94. Nickel transport via ABC system (uptake, periplasm), EC 3.6.3.24
   ATP [cytosol] + H2O [cytosol] + Nickel [periplasm] -> ADP [cytosol] + H+ [cytosol] + Nickel [cytosol] + Phosphate [cytosol]
   Genes: PROKKA_00397 or PROKKA_01225 or PROKKA_01427

95. Nickle (Ni+2) transport out via proton antiport (periplasm)
   Nickel [cytosol] + H+ [periplasm] -> H+ [cytosol] + Nickel [periplasm]
   Genes: PROKKA_02037

96. Zinc transport out via antiport (periplasm)
   Zinc [cytosol] + H+ [periplasm] + Potassium [periplasm] -> H+ [cytosol] + Potassium [cytosol] + Zinc [periplasm]
   Genes: PROKKA_00015

97. Zinc (Zn+2) transport via ABC system (periplasm), EC 3.6.3.5
   ATP [cytosol] + H2O [cytosol] + Zinc [periplasm] -> ADP [cytosol] + H+ [cytosol] + Phosphate [cytosol] + Zinc [cytosol]
   Genes: PROKKA_00181 or PROKKA_00995 or PROKKA_01458 or (PROKKA_00996 and PROKKA_01458) or (PROKKA_00996 and PROKKA_02087)

98. Zinc (Zn+2) transport out via proton antiport (periplasm)
   Zinc [cytosol] + H+ [periplasm] -> H+ [cytosol] + Zinc [periplasm]
   Genes: PROKKA_02037

99. Zinc transport out via antiport
   Zinc [cytosol] + H+ [extracellular space] + Potassium [extracellular space] -> H+ [cytosol] + Potassium [cytosol] + Zinc [extracellular space]
   Genes: PROKKA_02037

100. Zinc transport via ABC system, EC 3.6.3.5
   ATP [cytosol] + H2O [cytosol] + Zinc [extracellular space] -> ADP [cytosol] + H+ [cytosol] + Phosphate [cytosol] + Zinc [cytosol]
   Genes: PROKKA_00181 or PROKKA_00994 or PROKKA_02088 or (PROKKA_02087 and PROKKA_02088)

101. Iron (III) transport via ABC system, EC 3.6.3.30
   ATP [cytosol] + H2O [cytosol] + Fe3+ [extracellular space] -> ADP [cytosol] + Fe3+ [cytosol] + H+ [cytosol] + Phosphate [cytosol]
   Genes: PROKKA_00391 or (PROKKA_00391 and PROKKA_01382) or (PROKKA_01176 and PROKKA_01425)

102. Ferric iron uptake, plasma membrane
   Fe3+ [extracellular space] -> Fe3+ [cytosol]
   Genes: PROKKA_00011 and PROKKA_00012 and PROKKA_00013

103. Iron  III  dicitrate transport via ABC system
   ATP [cytosol] + H2O [cytosol] + 2 Citrate [extracellular space] + Fe3+ [extracellular space] -> ADP [cytosol] + 2 Citrate [cytosol] + Fe3+ [cytosol] + H+ [cytosol] + Phosphate [cytosol]
   Genes: PROKKA_02304

104. Enterochelin transport2 via ABC system periplasm
   ATP [cytosol] + Enterochelin [cytosol] + H2O [cytosol] -> ADP [cytosol] + H+ [cytosol] + Phosphate [cytosol] + Enterochelin [periplasm]
   Genes: PROKKA_00356

105. Enterochelin transport (secretion periplasm)
   Enterochelin [periplasm] + H+ [periplasm] -> H+ [cytosol] + Enterochelin [extracellular space]

106. Fe-enterobactin transport via ton system (extracellular)
   Fe-enterobactin [extracellular space] + H+ [periplasm] -> H+ [cytosol] + Fe-enterobactin [periplasm]